L-valine degradation in Danio rerio (Zebrafish) (Brachydanio rerio)

Class: Amino-acid degradation

Member: 3-hydroxyisobutyryl-CoA hydrolase, mitochondrial, gene hibch, UniProt Q58EB4, EC 3.1.2.4
  3-hydroxy-2-methylpropanoyl-CoA + H2O = 3-hydroxy-2-methylpropanoate + CoA + H(+) [RHEA:20888]
  Location: Mitochondrion
